Reaction: H2O + Xanthohumol <-> Xanthohumol hydrate (SABIO-RK)

Nectria haematococca: kievitone hydratase (EC 4.2.1.95), NECHADRAFT_51190 (C7ZKN4). Source: Recombinant expression, purification and biochemical characterization of kievitone hydratase from Nectria haematococca (PMID 29420618).
  Xanthohumol + H2O => Xanthohumol hydrate; rate law Michaelis-Menten; recombinant; pH 6, 35 °C; kcat 4.77 ± 0.33 s^-1, concentration(unknown compound) 0.05 mg/ml, kcat/Km(Xanthohumol) 4870 M^-1 s^-1, Km(Xanthohumol) 0.00098 ± 0.00013 M, Vmax 0.0001193 ± 7e-06 mol s^-1 g^-1, concentration(Xanthohumol) 0.000125 to 0.003 M